VDR (vitamin D receptor)
Homo sapiens, OmniPath curated transcription factor targets

Targets, with the resources that list them (53):
- ALOX5 (arachidonate 5-lipoxygenase): ARACNe-GTEx, CollecTRI, DoRothEA, HTRI, HTRIdb; PMID 19837082
- AMH (anti-Mullerian hormone): CollecTRI, DoRothEA, DoRothEA-A, ExTRI, HTRI, HTRIdb, TRRUST; PMID 19056816
- ASAP2 (ArfGAP with SH3 domain, ankyrin repeat and PH domain 2): CollecTRI, DoRothEA, PAZAR, TRRUST; PMID 23999061
- ATP2B1 (ATPase plasma membrane Ca2+ transporting 1): KEGG
- BGLAP (bone gamma-carboxyglutamate protein): CollecTRI, DoRothEA, ExTRI, GEREDB, NTNU.Curated, TFactS, TRRUST; PMID 10677586, 11278818, 11891855, 12697832, 1353882, 15225783, 15299011, 15456860 and 16 more
- BHLHE40 (basic helix-loop-helix family member e40): CollecTRI, DoRothEA, PAZAR, ReMap, TRRUST; PMID 23220548
- CABP1 (calcium binding protein 1): KEGG
- CALB1 (calbindin 1): CollecTRI, DoRothEA, KEGG, TRRUST; PMID 1317496
- CAMP (cathelicidin antimicrobial peptide): CollecTRI, DoRothEA, ExTRI, HOCOMOCO, PAZAR, TRRUST; PMID 15985530, 22841393
- CD14 (CD14 molecule): CollecTRI, DoRothEA, GEREDB, TRRUST; PMID 16402404, 17290304
- CDH1 (cadherin 1): ARACNe-GTEx, CollecTRI, DoRothEA, ExTRI, GEREDB, NTNU.Curated, TRRUST; PMID 16061479, 16804902, 22213313
- CDKN1A (cyclin dependent kinase inhibitor 1A): CollecTRI, DoRothEA, ExTRI, NTNU.Curated, PAZAR, ReMap, TRRUST; PMID 16434701, 17680631, 21088000, 23087083
- CDKN1B (cyclin dependent kinase inhibitor 1B): CollecTRI, DoRothEA, DoRothEA-A, ExTRI, HTRI, HTRIdb, JASPAR, TRRUST; PMID 15064717, 16518840
- CRAT (carnitine O-acetyltransferase): KEGG
- CST5 (cystatin D): CollecTRI, DoRothEA, TRRUST; PMID 19662683
- CXCL8 (C-X-C motif chemokine ligand 8): CollecTRI, CytReg, DoRothEA, ExTRI, GEREDB, TRRUST; PMID 19107880, 24250750, 9431991
- CYP1A1 (cytochrome P450 family 1 subfamily A member 1): CollecTRI, DoRothEA, ExTRI, TRRUST; PMID 22837390
- CYP24A1 (cytochrome P450 family 24 subfamily A member 1): CollecTRI, DoRothEA, DoRothEA-A, ExTRI, HTRI, HTRIdb, IntAct, NTNU.Curated, PAZAR, ReMap, SIGNOR, TRRUST; PMID 15601867, 15647825, 17130524, 17339334, 17368189, 17585873, 18726998, 19244278 and 11 more
- CYP3A4 (cytochrome P450 family 3 subfamily A member 4): CollecTRI, DoRothEA, DoRothEA-A, ExTRI, HTRI, HTRIdb, SIGNOR, TRRUST; PMID 11723248, 11991950, 12147248, 12167569, 15205382, 15358113, 18400206, 19581388 and 2 more
- CYP3A5 (cytochrome P450 family 3 subfamily A member 5): CollecTRI, DoRothEA, TRRUST; PMID 22939842
- CYP3A7 (cytochrome P450 family 3 subfamily A member 7): CollecTRI, DoRothEA, ExTRI, NTNU.Curated, TRRUST; PMID 15358113
- CYP7A1 (cytochrome P450 family 7 subfamily A member 1): CollecTRI, DoRothEA, DoRothEA-A, ExTRI, HTRI, HTRIdb, NTNU.Curated, TRRUST; PMID 17054913, 19106115, 20371703
- DDIT4 (DNA damage inducible transcript 4): CollecTRI, DoRothEA, ExTRI, NTNU.Curated, PAZAR, ReMap, TRRUST; PMID 21123297
- DKK4 (dickkopf Wnt signaling pathway inhibitor 4): CollecTRI, DoRothEA, TRRUST; PMID 18408752
- EGFR (epidermal growth factor receptor): CollecTRI, DoRothEA, DoRothEA-A, ExTRI, HTRI, HTRIdb, ReMap, TRRUST; PMID 11967012, 15218361, 16087726, 21458521
- ERBB2 (erb-b2 receptor tyrosine kinase 2): CollecTRI, DoRothEA, GEREDB, TRRUST; PMID 10765127
- FOXP3 (forkhead box P3): CollecTRI, DoRothEA, TRRUST; PMID 22529297
- G6PD (glucose-6-phosphate dehydrogenase): ARACNe-GTEx, CollecTRI, DoRothEA, ExTRI, HTRI, HTRIdb; PMID 18348143
- HIF1AN (hypoxia inducible factor 1 subunit alpha inhibitor): KEGG
- HLA-DRB1 (major histocompatibility complex, class II, DR beta 1): CollecTRI, DoRothEA, ExTRI, JASPAR, SIGNOR, TRRUST; PMID 19956544, 22848563, 23579488
- HOXA10 (homeobox A10): CollecTRI, DoRothEA, ExTRI, HOCOMOCO, PAZAR, TRRUST; PMID 15905361, 9528762
- IFI27 (interferon alpha inducible protein 27): CollecTRI, DoRothEA, HTRI, HTRIdb; PMID 16518840
- IGFBP3 (insulin like growth factor binding protein 3): CollecTRI, DoRothEA, DoRothEA-A, ExTRI, ORegAnno, TRRUST; PMID 14963110, 18212051, 20855290, 23770368
- IL10 (interleukin 10): ARACNe-GTEx, CollecTRI, CytReg, DoRothEA, DoRothEA-A, HTRI, HTRIdb, TRRUST; PMID 20691220
- IL12B (interleukin 12B): CollecTRI, CytReg, DoRothEA, ExTRI, IntAct, TRRUST; PMID 21310195
- IL2 (interleukin 2): CollecTRI, CytReg, DoRothEA, ExTRI, TRRUST; PMID 22529297, 7565732, 9551973, 9553089
- IL6 (interleukin 6): CollecTRI, CytReg, DoRothEA, TRRUST; PMID 11050002
- NCOR1 (nuclear receptor corepressor 1): CollecTRI, DoRothEA, TRRUST; PMID 23098689
- PHB1 (prohibitin 1): CollecTRI, DoRothEA, TRRUST; PMID 16849588, 17207617
- PLD1 (phospholipase D1): CollecTRI, DoRothEA, DoRothEA-A, ExTRI, GEREDB, HTRI, HTRIdb, IntAct, NTNU.Curated, ReMap, TRRUST; PMID 17433303
- PODXL (podocalyxin like): CollecTRI, DoRothEA, ExTRI, IntAct, TRRUST; PMID 23548800
- PRL (prolactin): CollecTRI, DoRothEA, ExTRI, TRRUST; PMID 10406465
- PTH (parathyroid hormone): CollecTRI, DoRothEA, ExTRI, KEGG, NTNU.Curated, TRRUST; PMID 17095575, 20558332, 7489414, 8920918, 9717845
- SKP2 (S-phase kinase associated protein 2): CollecTRI, DoRothEA, TRRUST; PMID 16883603
- SLC7A2 (solute carrier family 7 member 2): KEGG
- SLC8A2 (solute carrier family 8 member A2): KEGG
- SP1 (Sp1 transcription factor): CollecTRI, DoRothEA, HTRI, HTRIdb; PMID 15064717
- TLR10 (toll like receptor 10): CollecTRI, DoRothEA, TRRUST; PMID 24373795
- TNFRSF21 (TNF receptor superfamily member 21): CollecTRI, DoRothEA, TRRUST; PMID 12520529
- TPT1 (tumor protein, translationally-controlled 1): CollecTRI, DoRothEA, GEREDB, TRRUST; PMID 19815065
- TRPV5 (transient receptor potential cation channel subfamily V member 5): KEGG
- TRPV6 (transient receptor potential cation channel subfamily V member 6): CollecTRI, DoRothEA, ExTRI, GEREDB, KEGG, NTNU.Curated, TRRUST; PMID 16574738, 17293108, 17556365, 20227497, 22563729
- UCP1 (uncoupling protein 1): CollecTRI, DoRothEA, ExTRI, TRRUST; PMID 23906633
